Organism: Homo sapiens
Source: Phospho.ELM

Substrates and sites (2):
- LCP2 (lymphocyte cytosolic protein 2): S376
- MAP3K11 (mitogen-activated protein kinase kinase kinase 11): S281

Kinase or kinase group: MAP4K1 (mitogen-activated protein kinase kinase kinase kinase 1)
